Caption: Signaling pathway of EPAC proteins. EPAC1 only contains one functional cyclic nucleotide binding domain (CNBD-B), while EPAC2 contains two CNBDs (CNBD-A and CNBD-B).
Paper: Recent Advances in the Discovery of Small Molecules Targeting Exchange Proteins Directly Activated by cAMP (EPAC). Haijun Chen, et al. J Med Chem. ;57(9):3651-3665. PMC4016168, F3
Pathway figure: Signaling pathway of EPAC proteins
